Comprehensive eight-step protocol for MAPK-related tsRNA screening
Unveiling the role of tRNA-derived small RNAs in MAPK signaling pathway: implications for cancer and beyond. Qurui Wang, et al. Front Genet. 2024;15(NA). PMC11002130, F2

A comprehensive eight-step protocol for MAPK-related tsRNA screening. The screening process for MAPK-related tsRNAs comprises eight distinct steps. Initially, total RNA is extracted from tissues, cells, and exosomes in both diseased and normal groups. Subsequently, this extracted RNA is reverse-transcribed into cDNA. In the third step, the cDNA is submitted to a sequencing platform, where qualified reads are meticulously selected. In the fourth step, these processed reads are meticulously aligned to the genome and cross-referenced with the genomic tRNA database to identify tsRNAs. Moving on to the fifth step, a differential analysis of tsRNAs is conducted to pinpoint differentially expressed tsRNAs (DEtsRNAs). In the sixth step, predictions are made regarding the protein-coding genes (PCGs) downstream of DEtsRNAs, employing tools like TargetScan, RNAhybrid, miRanda, and other relevant websites. In the seventh step, the downstream genes of DEtsRNAs are subjected to KEGG analysis to elucidate the pathways to which they are linked. Finally, this comprehensive approach leads to the identification of MAPK-associated DEtsRNAs within the MAPK signaling pathway. To clarify, in this context, abbreviations such as tsRNAs (tRNA-derived small RNAs), MAPK (mitogen-activated protein kinases), ERK (extracellular-signal-regulated kinase), JNK (c-Jun N-terminal kinase), p38 (38 kDa protein), UTR (untranslated region), tsRNA, and cDNA (complementary DNA) represent key components of the methodology

Possible Homo sapiens genes, matched automatically to the figure's text: MAPK1, MAPK3, MAPK11, MAPK12, MAPK13, MAPK14, MAPK8, MAPK9, MAPK10, EPHB2, CRK, AIMP2, GRAP2, AHSA1, POLDIP2, UTS2R, SLC14A2
